Curated chemical-gene interactions, Comparative Toxicogenomics Database
Organism: Caenorhabditis elegans

The compound results in decreased expression of mRNA:
- acs-2, cpt-5, elo-2, fat-5, fat-6, fat-7, nhr-49, sbp-1 (PMID 30218681)
- ttx-1 (PMID 31862286)

The compound results in increased expression of mRNA:
- sod-3 (PMID 30218681)

Interactions in context:
- FAT-5 protein affects the reaction [the compound results in decreased expression of CPT-5 mRNA] (PMID 30218681)
- FAT-7 protein affects the reaction [the compound results in decreased expression of CPT-5 mRNA] (PMID 30218681)
- NHR-49 protein affects the reaction [the compound results in decreased expression of CPT-5 mRNA] (PMID 30218681)
- FAT-5 protein affects the reaction [the compound results in increased expression of SOD-3 mRNA] (PMID 30218681)
- FAT-6 protein affects the reaction [the compound results in increased expression of SOD-3 mRNA] (PMID 30218681)
- FAT-7 protein affects the reaction [the compound results in increased expression of SOD-3 mRNA] (PMID 30218681)
- NHR-49 protein affects the reaction [the compound results in increased expression of SOD-3 mRNA] (PMID 30218681)

Effects on cell and tissue processes:
- the compound affects the reaction [NHR-49 protein affects determination of adult lifespan] (PMID 30218681)
- the compound affects dopamine metabolic process, in Body Regions (PMID 31862286)
- [the compound affects dopamine metabolic process] which results in decreased abundance of Dopamine, in Body Regions (PMID 31862286)
- the compound results in decreased fatty acid metabolic process (PMID 30218681)
- [the compound results in decreased fatty acid metabolic process] which results in decreased abundance of Palmitic Acid (PMID 30218681)
- [the compound results in decreased fatty acid metabolic process] which results in decreased abundance of stearic acid (PMID 30218681)
- CEH-14 protein affects the reaction [the compound results in decreased larval locomotory behavior], in Body Regions (PMID 31862286)
- the compound results in decreased larval locomotory behavior, in Body Regions (PMID 31862286)
- TTX-1 protein affects the reaction [the compound results in decreased larval locomotory behavior], in Body Regions (PMID 31862286)
- DAF-16 protein affects the reaction [the compound results in increased lipid droplet formation], in Intestines (PMID 30218681)
- FAT-5 protein affects the reaction [the compound results in increased lipid droplet formation], in Intestines (PMID 30218681)
- FAT-7 protein affects the reaction [the compound results in increased lipid droplet formation], in Intestines (PMID 30218681)
- the compound results in increased lipid droplet formation, in Intestines (PMID 30218681)
- NHR-49 protein affects the reaction [the compound results in increased lipid droplet formation], in Intestines (PMID 30218681)
- NHR-80 protein affects the reaction [the compound results in increased lipid droplet formation], in Intestines (PMID 30218681)
- the compound results in decreased multicellular organism reproduction (PMID 30218681)
- the compound results in decreased neuronal cell body, in Sensory Receptor Cells (PMID 31862286)
- the compound affects neurotransmitter biosynthetic process, in Body Regions (PMID 31862286)
- [the compound affects neurotransmitter biosynthetic process] which results in decreased abundance of Dopamine, in Body Regions (PMID 31862286)
- [the compound affects neurotransmitter biosynthetic process] which results in decreased abundance of Tryptophan, in Body Regions (PMID 31862286)
- [the compound affects neurotransmitter biosynthetic process] which results in decreased abundance of Tyramine, in Body Regions (PMID 31862286)
- [the compound affects neurotransmitter biosynthetic process] which results in decreased abundance of Tyrosine, in Body Regions (PMID 31862286)
- the compound results in increased reactive oxygen species biosynthetic process (PMID 30218681)
- the compound results in increased reactive oxygen species biosynthetic process, in Body Regions, Intracellular Space (PMID 31862286)
- [the compound results in increased reactive oxygen species biosynthetic process] which results in increased abundance of Reactive Oxygen Species, in Body Regions, Intracellular Space (PMID 31862286)
- NHR-49 protein affects the reaction [the compound results in increased reactive oxygen species biosynthetic process] (PMID 30218681)
- the compound affects tryptophan metabolic process, in Body Regions (PMID 31862286)
- [the compound affects tryptophan metabolic process] which results in decreased abundance of Tryptophan, in Body Regions (PMID 31862286)
- the compound affects tyrosine metabolic process, in Body Regions (PMID 31862286)
- [the compound affects tyrosine metabolic process] which results in decreased abundance of Tyrosine, in Body Regions (PMID 31862286)

Compound: graphene oxide (MeSH C000628730)
